MNXR151621: 3 hydroxyisobutyryl CoA hydrolase

Reaction: (S)-3-hydroxy-2-methylpropanoate + CoA = S 3 Hydroxyisobutyryl CoA + H2O
Not balanced or not checked.
EC numbers: 3.1.2.4 (3-hydroxyisobutyryl-CoA hydrolase)

The same reaction in each source database:
- BiGG HIBHr (3 hydroxyisobutyryl CoA hydrolase): Coenzyme A + 2 H+ + 3-Hydroxy-2-methylpropanoate = H2O H2O + S  3 Hydroxyisobutyryl CoA C25H38N7O18P3S
- BiGG HIBHrm (3-hydroxyisobutyryl-CoA hydrolase): Coenzyme A + 2 H+ + 3-Hydroxy-2-methylpropanoate = H2O H2O + S  3 Hydroxyisobutyryl CoA C25H38N7O18P3S
